Reaction: biliverdin IXalpha + 2 Reduced-ferredoxins = 2 Oxidized-ferredoxins + (3Z)-Phycoerythrobilin
Not balanced or not checked.
Compounds:
- biliverdin IXalpha (MNXM416; chebi:57991), C33H32N4O6, charge -2, SMILES C=CC1=C(C)/C(=C/C2=N/C(=C\C3=C(CCC(=O)[O-])C(C)=C(/C=C4\NC(=O)C(C)=C4C=C)N3)C(CCC(=O)[O-])=C2C)NC1=O
- Reduced-ferredoxins (MNXM681091; seedM:cpd28082), Fe2S2*8, charge 5, SMILES [*][*][Fe+2]1([*][*])S[Fe+3]([*][*])([*][*])S1
- Oxidized-ferredoxins (MNXM588581; seedM:cpd27757), Fe2S2*8, charge 6, SMILES [*][*][Fe+3]1([*][*])S[Fe+3]([*][*])([*][*])S1
- (3Z)-Phycoerythrobilin (MNXM733864; keggC:C05912), C33H38N4O6, charge 0, SMILES C=CC1=C(C)[C@@H](CC2=N/C(=C\C3=C(CCC(=O)O)C(C)=C(/C=C4\NC(=O)[C@H](C)\C4=C\C)N3)C(CCC(=O)O)=C2C)NC1=O

The same reaction in each source database:
- ModelSEED: (3Z)-Phycoerythrobilin + 2 Oxidized-ferredoxins = 4 H+ + Biliverdin + 2 Reduced-ferredoxins

Names: (3Z)-phycoerythrobilin:ferredoxin oxidoreductase (from biliverdin IXalpha); PebS; RXN-9292.c; phycoerythrobilin synthase
EC numbers: 1.3.7.6 (phycoerythrobilin synthase)
Source identifiers: ModelSEED rxn25485
MetaNetX MNXR177455
